# TPMPA
Type: synthetic organic

Targets:
GABAA receptor ρ1 subunit [GABRR1] (antagonist, selective; human)
GABAA receptor ρ2 subunit [GABRR2] (antagonist, selective; human)
GABAA receptor ρ3 subunit [GABRR3] (antagonist, selective; human)